MNXR194396: reaction in the MetaNetX namespace

Reaction: verruculide C epoxide = 3-hydroxypentacecilide A
Mass and charge balanced.
Compounds:
- verruculide C epoxide (MNXM1119461; chebi:156410), C25H34O5, charge 0, SMILES C/C(=C\CC1=C2C[C@@H](C)OC(=O)C2=C(O)C=C1O)CC/C=C(\C)CC[C@@H]1OC1(C)C
- 3-hydroxypentacecilide A (MNXM1119462; chebi:156411), C25H34O5, charge 0, SMILES C[C@@H]1CC2=C3C[C@H]4[C@@]5(C)CC[C@H](O)C(C)(C)[C@@H]5CC[C@]4(C)OC3=CC(O)=C2C(=O)O1

The same reaction in each source database:
- Rhea 65260: verruculide C epoxide = 3-hydroxypentacecilide A
